Xylan degradation in Neocallimastix patriciarum (Rumen fungus)

Class: Glycan degradation

Member: Bifunctional endo-1,4-beta-xylanase A, gene XYNA, UniProt P29127, EC 3.2.1.8
  Endohydrolysis of (1->4)-beta-D-xylosidic linkages in xylans.
  Function: Hydrolyzes xylans into xylobiose and xylose.
Member: Endo-1,4-beta-xylanase B, gene xynB, UniProt Q02290, EC 3.2.1.8
  Endohydrolysis of (1->4)-beta-D-xylosidic linkages in xylans.
  Location: Secreted
Member: Endo-1,4-beta-xylanase C, gene xynC, UniProt Q9UV68, EC 3.2.1.8
  Endohydrolysis of (1->4)-beta-D-xylosidic linkages in xylans. PMID:10588045
  Location: Secreted
Member: Endo-1,4-beta-xylanase S20, gene xynS20, UniProt A8TGA1, EC 3.2.1.8
  Endohydrolysis of (1->4)-beta-D-xylosidic linkages in xylans. PMID:18415096
  Location: Secreted
  Function: Endo-1,4-beta-xylanase involved in the hydrolysis of xylan, a major structural heterogeneous polysaccharide found in plant biomass representing the second most abundant polysaccharide in the biosphere, after cellulose.
Member: Bifunctional acetylxylan esterase/xylanase XynS20E, gene xynS20E, UniProt B8YG19, EC 3.1.1.72, 3.2.1.8
  Deacetylation of xylans and xylo-oligosaccharides. PMID:19690850
  Endohydrolysis of (1->4)-beta-D-xylosidic linkages in xylans. PMID:19690850
  Location: Secreted
  Function: Bifunctional acetylxylan esterase/xylanase involved in the hydrolysis of xylan, a major structural heterogeneous polysaccharide found in plant biomass representing the second most abundant polysaccharide in the biosphere, after cellulose. Degrades xylan from acetylxylan, beechwood, birchwood, and oat spelt, and releases acetate from 4-methylumbelliferyl acetate and beta-D-xylose tetraacetate. No activity is observed against carboxy methyl cellulose, beta-glucan, p-nitrophenol acetate, p-nitrophenol laurate, p-nitrophenol myristate, p-nitrophenol, palmitate, or beta-naphthol acetate.
